MNXR154319: Acyl-CoA: diacylglycerol acyltransferase (16:0/20:5(5Z,8Z,11Z,14Z,17Z)/16:0)

Reaction: 1,2-Diacyl-sn-glycerol(16:0/20:5(5Z,8Z,11Z,14Z,17Z)) + hexadecanoyl-CoA = Triacylglycerol (16:0/20:5(5Z,8Z,11Z,14Z,17Z)/16:0) + CoA
Not balanced or not checked.

The same reaction in each source database:
- BiGG ACOADAGAT_PALM_EPA_PALM_c (Acyl-CoA: diacylglycerol acyltransferase (16:0/20:5(5Z,8Z,11Z,14Z,17Z)/16:0)): Coenzyme A + Triacylglycerol (16:0/20:5(5Z,8Z,11Z,14Z,17Z)/16:0) = Palmitoyl-CoA (n-C16:0CoA) + 1,2-Diacyl-sn-glycerol(16:0/20:5(5Z,8Z,11Z,14Z,17Z))
